PPI network of all DKKs and their similar genes
The Clinical Significance of Dickkopf Wnt Signaling Pathway Inhibitor Gene Family in Head and Neck Squamous Cell Carcinoma. Yuan Hu, et al. Med Sci Monit. 2020;26:e927368-1-e927368-13. PMC7706141, F8

PPI network of all DKKs and their similar genes. PPI – protein–protein interaction; DKK – Dickkopf Wnt signaling pathway inhibitor; HNSCC – head and neck squamous cell carcinoma.

Possible Homo sapiens genes, matched automatically to the figure's text: STARD8, ARHGAP29, F3, RHOJ, LDB2, ADAMTS13, A2M, AQP1, PARVA, APP, CDH13, CLEC14A, CALU, PRSS23, ZEB1, TRH, LAMB1, GJA4, APLNR, LAMA3, DKK2, DKK4, MMP14, BMP1, CD151, PTH, DKKL1, TEK, EMCN, DKK1, LYAR, FBLN5, FGF20, AREG, DKK3, TRAPPC6A, PORCN, TNFRSF12A
